Curated chemical-gene interactions, Comparative Toxicogenomics Database
Organism: Homo sapiens

The compound results in decreased expression of protein:
- AR, CCND1, KLK3, SP1, TAF1 (PMID 17409431)

The compound results in decreased expression of mRNA:
- AR, EGFR, F2R, FGF8 (PMID 17409431)

The compound results in increased degradation of protein:
- CCND1, SP1, TAF1 (PMID 17409431)

Interactions in context:
- [the compound results in increased degradation of SP1 protein] which results in decreased expression of AR mRNA (PMID 17409431)
- SP1 protein inhibits the reaction [the compound results in decreased expression of AR protein] (PMID 17409431)
- benzyloxycarbonylleucyl-leucyl-leucine aldehyde inhibits the reaction [the compound results in decreased expression of SP1 protein] (PMID 17409431)
- epoxomicin inhibits the reaction [the compound results in decreased expression of SP1 protein] (PMID 17409431)
- epoxomicin inhibits the reaction [the compound results in increased degradation of SP1 protein] (PMID 17409431)
- benzyloxycarbonylleucyl-leucyl-leucine aldehyde inhibits the reaction [the compound results in decreased expression of TAF1 protein] (PMID 17409431)
- epoxomicin inhibits the reaction [the compound results in decreased expression of TAF1 protein] (PMID 17409431)

Compound: 5-(4-((6-(allyloxy)-2,5,7,8-tetramethylchroman-2-yl)methoxy)-3-methoxybenzylidene)thiazolidine-2,4-dione (MeSH C513003)
